Pathway figure: Atypical PKCs control actin cytoskeleton via Cofilin activation
Paper: The modulation of actin dynamics via atypical Protein Kinase-C activated Cofilin regulates metastasis of colorectal cancer cells. S M Anisul Islam, et al. Cell Adh Migr. 2019;13(1):106-120. PMC6527392, F10
Text mining of the figure suggests these Homo sapiens genes: EGFR, PTEN, SSH2, SSH1
Text mining of the figure suggests these Mus musculus genes: Egfr, Pten, Ssh2, Ssh1, Arp

Caption: Atypical PKCs control actin cytoskeleton via Cofilin activation. The Cofilin pathway is activated by atypical PKC via Slingshot, SSH. Phosphorylated Cofilin at serine-3 is inactive. Phosphatases such as SSH induces the dephosphorylation and activation of Cofilin. Activated Cofilin can then sever the mother filaments and produced free barbed ends leading to the elongation of newly formed actin filaments which are preferred for dendritic nucleation by ARP2/3 complex and globular actin. These newly formed structures push on the cell membrane to promote protrusion and motility.
